Pyoverdine I (cpd11359) in ModelSEED biochemistry

formula C55H84N17O22, charge 1, mass 1333.0; SMILES C[C@@H](O)[C@@H]1NC(=O)[C@H](CCCN(O)C=O)NC(=O)[C@@H](NC(=O)[C@H](CCCN(O)C=O)NC(=O)[C@@H](CO)NC(=O)[C@H](CCCNC(N)=[NH2+])NC(=O)[C@@H](CO)NC(=O)[C@@H]2CC[NH+]=C3C(NC(=O)CCC(=O)[O-])=Cc4cc(O)c(O)cc4N32)CCCCNC(=O)[C@H]([C@@H](C)O)NC1=O; InChIKey CVWNSOHSMMCZJU-YYVBLSOISA-O

Synonyms: PVDI; glutamate-pyoverdine I; pyoverdine type I; pyoverdinePAO

KEGG C15718; MetaCyc CPD-12096

Formed in:
- O2 + ferribactin => H2O + H+ + Pyoverdine I (rxn21420)
- NADP + O2 + ferribactin => H2O + NADPH + H+ + Pyoverdine I (rxn40919)
- Acceptor + dihydropyoverdine I <=> Pyoverdine I + Donor-H2 (rxn59775)
Consumed in:
- 2-Oxoglutarate + Pyoverdine I <=> L-Glutamate + 2-oxoglutarate-pyoverdine I (rxn59620)
- O2 + Pyoverdine I => H2O + CO2 + succinamide-pyoverdine I (rxn60539)